EC 2.5.1.27: adenylate dimethylallyltransferase (BRENDA) (part 1 of 2)
Reaction: dimethylallyl diphosphate + AMP = diphosphate + N6-(dimethylallyl)adenosine 5'-phosphate
Class: Transferases > Transferring alkyl or aryl groups, other than methyl groups > Transferring alkyl or aryl groups, other than methyl groups (only sub-subclass identified to date)
Synonyms: 2-isopentenyl-diphosphate:AMP DELTA2-isopentenyltransferase, adenosine phosphate isopentenyltransferase, adenosine phosphate-isopentenyltransferase, adenosine phosphate_isopentenyltransferase, adenylate isopentenyltransferase, AIPT, AIPT1, AtIPT, AtIPT1, AtIPT3, AtIPT4, AtIPT5, AtIPT7, AtITP1, ATP/ADP isopentenyltransferase, cytokinin synthase, dimethylallyl-diphosphate:AMP DELTA2-isopentenyltransferase, dimethylallylpyrophosphate:5'-AMP transferase, DMA transferase, DMAPP:AMP isopentenyltransferase, DMAPP:ATP/ADP isppentenyltransferase, HlAIPT, IPT, isopentenyl transferase, isopentenyltransferase, isopentenyltransferase, adenylate, OSIPT1, OSIPT3, SAG12-IPT, Tmr, Tzs
KEGG pathways: Biosynthesis of secondary metabolites; Zeatin biosynthesis
MetaCyc pathways: trans-zeatin biosynthesis
BRENDA pathways: mevalonate metabolism

Protein:
- Nicotiana tabacum, Agrobacterium tumefaciens, Arabidopsis thaliana, Dictyostelium discoideum, Humulus lupulus, Arachis hypogaea [Chen 1979, Blackwell 1993, Takei 2001b, Kakimoto 2003, Takei 2003, Sakakibara 2005, He 2005, Zhang 2006, Ma 2008, Galichet 2008, Chu 2010b, Qin 2011]
- AtIPT1; AtIPT3; AtIPT4; AtIPT5; AtIPT7; Arabidopsis thaliana [Miyawaki 2004]
- Carrizo citrange; Citrus sinensis x Citrus trifoliata [Ballester 2007]
- Pineapple sweet orange; Citrus sinensis [Ballester 2007]
- gene SAG12; Manihot esculenta [Zhang 2010]
- soybean; Glycine max [Ye 2006]
- subsp. japonica, varieties Hayahishiki, Nippon Bare, and Fujisaka 5, gene ipt; Oryza sativa [Wagiran 2010]
- tobacco, crown gall tumor line 15055/01; Nicotiana tabacum [Hommes 1985]
- A0A191TDF0, A0A191TDF9, A0A191TDG1, A0A191TDG6, A0A191TDG8, A0A191TDG9, A0A191TDH4; Populus x canadensis [Jaworek 2019]
- AIPT (Q08ET4) (mulberry); Morus alba [Abe 2007]
- AIPT (Q5GHF7); Humulus lupulus [Sakano 2004, Chu 2010a]
- D7R812; Bambusa oldhamii [Yeh 2011]
- IPT1 (Q94ID3); Arabidopsis thaliana [Takei 2001a]
- IPT1 (Q94ID3) (IPT1 (Q94ID3): AtIPT1; IPT1 (Q94ID3): AtIPT4); Arabidopsis thaliana [Kakimoto 2001]
- LOC103646537 (B2XWS4) (isoform isopentenyl transferase 2, IPT2); Zea mays [Brugiere 2008]
- OsIPT3 (Q33CD8), OsIPT1 (Q33CE0); Oryza sativa [Sakamoto 2006]
- Q8Z078 (Q8Z078: gene NoIPT1); Nostoc sp., Nostoc sp. PCC 7120 [Frebortova 2015]
- tzs (P58758) (isoform Tzs); Agrobacterium tumefaciens [Sugawara 2008]

Reaction and mechanism:
- dimethylallyl diphosphate + AMP = diphosphate + N6-(dimethylallyl)adenosine 5'-phosphate (the carbon-nitrogen-based prenylation proceeds by the SN2-reaction mechanism); Agrobacterium tumefaciens [Sugawara 2008]

Natural substrates and products:
- AtIPT3 is upregulated within 1 h after an application of nitrate zo mineral-strved Arabidopsis plants; Arabidopsis thaliana [Miyawaki 2004]
- the plant AIPT predominantly uses ATP or ADP as the isopentenyl acceptor; Humulus lupulus [Chu 2010b]
- 1-hydroxy-2-methyl-2-(E)-butenyl 4-diphosphate + AMP -> diphosphate + N6-(4-hydroxy-3-methyl-2-(E)-butyl)adenosine 5'-phosphate (1-hydroxy-2-methyl-2-(E)-butenyl 4-diphosphate is an intermediate in the methylerythritol phosphate pathway. Agrobacterium tumefaciens modifies cytokinin biosynthesis by sending a key enzyme into plastids of the host plant to promote tumorigenesis); Agrobacterium tumefaciens [Sakakibara 2005]
- dimethylallyl diphosphate + AMP -> diphosphate + N6-(dimethylallyl)adenosine 5'-phosphate; Agrobacterium tumefaciens, Bambusa oldhamii, Manihot esculenta, Nostoc sp., Nostoc sp. PCC 7120 [Sakakibara 2005, Yeh 2011, Zhang 2010, Frebortova 2015]
- dimethylallyl diphosphate + AMP -> diphosphate + N6-(dimethylallyl)adenosine 5'-phosphate (biosynthesis of cytokinins); Nicotiana tabacum, Arabidopsis thaliana [Chen 1979, Takei 2001a]
- dimethylallyl diphosphate + AMP => diphosphate + N-(dimethylallyl)adenosine 5'-phosphate; Humulus lupulus [Chu 2010a]
- dimethylallyl diphosphate + ATP => N6-(dimethylallyl) adenosine 5'-triphosphate + diphosphate; Humulus lupulus [Chu 2010a]

Substrates and products:
- farnesyl diphosphate, geranylgeranyl diphosphate, IDP and UDP are no substrates for Morus alba AIPT; Morus alba [Abe 2007]
- less than 0.5% activity with (E)-4-hydroxy-3-methyl-but-2-enyl diphosphate plus AMP; Nostoc sp., Nostoc sp. PCC 7120 [Frebortova 2015]
- no activity with 1-hydroxy-2-methyl-2-(E)-butenyl 4-diphosphate; Arabidopsis thaliana [Sakakibara 2005]
- no activity with ADP and ATP. Isopentenyl diphosphate, an isomer of DMAPP, is no substrate with either of the side chain acceptor substrates. The enzyme does not show tRNA IPT activity, as it does not prenylate synthetic tRNA-stem-loop minihelix substrate; Nostoc sp., Nostoc sp. PCC 7120 [Frebortova 2015]
- no activity with GMP, IMP, CMP and UMP; Humulus lupulus [Sakano 2004]
- no activity with NAD+, NADP+, and FAD; Humulus lupulus [Chu 2010b]
- no substrate: 1-hydroxy-2-methyl-2-buten-4-yl 4-diphosphate; Zea mays [Brugiere 2008]
- no substrate: adenine, adenosine, isopentenyldiphosphate; Arabidopsis thaliana [Takei 2001a]
- strict requirement for AMP, no substrate: adenine, adenosine; Nicotiana tabacum [Hommes 1985]
- the enzyme shows no activity with ATP and ADP and no tRNA isopentenyl transferase activity; Nostoc sp., Nostoc sp. PCC 7120 [Frebortova 2015]
- (E)-4-hydroxy-3-methyl-but-2-enyl diphosphate + AMP -> diphosphate + trans-zeatin riboside 5'phosphate (HMBPP, the enzyme uses the hydroxylated side chain precursor to form trans-zeatin-5'-monophosphate in the reaction with AMP, reaction rate is 0.5% of the rate with dimethylallyl díphosphate); Nostoc sp., Nostoc sp. PCC 7120 [Frebortova 2015]
- 1-hydroxy-2-methyl-2-(E)-butenyl 4-diphosphate + AMP -> diphosphate + N6-(4-hydroxy-3-methyl-2-(E)-butyl)adenosine 5'-phosphate; Agrobacterium tumefaciens [Sakakibara 2005, Sugawara 2008]
- 4-hydroxy-3-methyl-2-(E)-butenyl diphosphate + ADP -> diphosphate + N6-(4-hydroxy-3-methyl-2-(E)-butenyl)ADP (4-hydroxy-3-methyl-2-(E)-butenyl diphosphate is a very poor substrate); Morus alba [Abe 2007]
- 4-hydroxy-3-methyl-2-(E)-butenyl diphosphate + AMP -> diphosphate + N6-(4-hydroxy-3-methyl-2-(E)-butyl)adenosine 5'-phosphate; Arabidopsis thaliana [Takei 2003]
- 4-hydroxy-3-methyl-2-(E)-butenyl diphosphate + ATP -> trans-zeatin riboside 5'-triphosphate + diphosphate (4-hydroxy-3-methyl-2-(E)-butenyl diphosphate is a very poor substrate); Morus alba [Abe 2007]
- dimethylallyl diphosphate + ADP -> ? (the enzyme prefers ADP and ATP rather than AMP); Arabidopsis thaliana, Humulus lupulus [Takei 2001b, Sakano 2004]
- dimethylallyl diphosphate + ADP -> dimethylallyl-ADP + diphosphate (the enzyme preferrs ADP and ATP rather than AMP); Arabidopsis thaliana [Kakimoto 2001]
- dimethylallyl diphosphate + ADP -> diphosphate + N-(dimethylallyl)adenosine 5'-diphosphate (ADP and ATP are preferred over AMP); Zea mays [Brugiere 2008]
- dimethylallyl diphosphate + ADP -> diphosphate + N6-(dimethylallyl)adenosine 5'-diphosphate; Oryza sativa [Sakamoto 2006]
- dimethylallyl diphosphate + ADP -> isopentenyl-ADP + diphosphate; Arabidopsis thaliana [Sakakibara 2005]
- dimethylallyl diphosphate + ADP => diphosphate + N6-(dimethylallyl)adenosine 5'-diphosphate; Morus alba [Abe 2007]
- dimethylallyl diphosphate + AMP -> diphosphate + N-(dimethylallyl)adenosine 5'-phosphate; Agrobacterium tumefaciens [Sugawara 2008]
- dimethylallyl diphosphate + AMP -> diphosphate + N-(dimethylallyl)adenosine 5'-phosphate (ADP and ATP are preferred over AMP); Zea mays [Brugiere 2008]
- dimethylallyl diphosphate + AMP -> diphosphate + N6-(dimethylallyl)adenosine 5'-phosphate; Nicotiana tabacum, Agrobacterium tumefaciens, Arabidopsis thaliana, Oryza sativa, Glycine max [Chen 1979, Hommes 1985, Blackwell 1993, Takei 2001a, Takei 2003, Sakamoto 2006, Ye 2006]
- dimethylallyl diphosphate + AMP -> diphosphate + N6-(dimethylallyl)adenosine 5'-phosphate (ATP, ADP and cAMP do not function as isopentenyl acceptors); Dictyostelium discoideum, Agrobacterium tumefaciens [Kakimoto 2003]
- dimethylallyl diphosphate + AMP -> diphosphate + N6-(dimethylallyl)adenosine 5'-phosphate (the enzyme preferrs ADP and ATP rather than AMP); Arabidopsis thaliana [Kakimoto 2001]
- dimethylallyl diphosphate + AMP -> diphosphate + N6-(dimethylallyl)adenosine 5'-phosphate (the enzyme prefers ADP and ATP rather than AMP); Arabidopsis thaliana, Humulus lupulus [Takei 2001b, Sakano 2004]
- dimethylallyl diphosphate + AMP => diphosphate + N6-(dimethylallyl)adenosine 5'-phosphate (AMP is a poor substrate); Morus alba [Abe 2007]
- dimethylallyl diphosphate + ATP -> ? (the enzyme prefers ADP and ATP rather than AMP); Arabidopsis thaliana, Humulus lupulus [Takei 2001b, Sakano 2004]
- dimethylallyl diphosphate + ATP -> dimethylallyl-ATP + diphosphate (the enzyme preferrs ADP and ATP rather than AMP); Arabidopsis thaliana [Kakimoto 2001]
- dimethylallyl diphosphate + ATP -> diphosphate + N-(dimethylallyl)adenosine 5'-triphosphate (ADP and ATP are preferred over AMP); Zea mays [Brugiere 2008]
- dimethylallyl diphosphate + ATP -> diphosphate + N6-(dimethylallyl)adenosine 5'-triphosphate; Oryza sativa [Sakamoto 2006]
- dimethylallyl diphosphate + ATP -> diphosphate + N6-(dimethylallyl)adenosine triphosphate; Humulus lupulus [Chu 2010b]
- dimethylallyl diphosphate + ATP => diphosphate + N6-(dimethylallyl)adenosine 5'-triphosphate; Morus alba [Abe 2007]
- dimethylallyl diphosphate + CDP => ?; Morus alba [Abe 2007]
- dimethylallyl diphosphate + dADP => diphosphate + N6-(dimethylallyl)dADP; Morus alba [Abe 2007]
- dimethylallyl diphosphate + dATP => diphosphate + N6-(dimethylallyl)dATP; Morus alba [Abe 2007]
- dimethylallyl diphosphate + GDP => ? (GDP is a poor substrate); Morus alba [Abe 2007]
- dimethylallyl diphosphate + P1,P3-bis(5'-adenosyl)triphosphate -> ?; Humulus lupulus [Chu 2010b]
- dimethylallyl diphosphate + P1,P4-bis(5'-adenosyl)tetraphosphate -> ?; Humulus lupulus [Chu 2010b]
- dimethylallyl diphosphate + P1,P5-bis(5'-adenosyl)pentaphosphate -> ?; Humulus lupulus [Chu 2010b]
- dimethylallyl diphosphate + P1,P6-bis(5'-adenosyl)hexaphosphate -> ?; Humulus lupulus [Chu 2010b]
- geranyl diphosphate + ADP -> diphosphate + N6-geranyl-ADP (geranyl diphosphate is a very poor substrate); Morus alba [Abe 2007]
- isopentenyl diphosphate + ADP -> diphosphate + N6-isopentyl-ADP (isopentyl diphosphate is a very poor substrate); Morus alba [Abe 2007]

Cofactors:
- ADP; Morus alba, Oryza sativa [Abe 2007, Sakamoto 2006]
- AMP; Morus alba, Oryza sativa, Glycine max [Abe 2007, Sakamoto 2006, Ye 2006]
- AMP (strict requirement); Nicotiana tabacum [Hommes 1985]
- ATP; Morus alba, Oryza sativa [Abe 2007, Sakamoto 2006]

Metals and ions:
- Mg2+ (dependent on); Humulus lupulus [Sakano 2004]
- Mg2+ (required); Bambusa oldhamii, Nostoc sp. [Yeh 2011, Frebortova 2015]
- MgCl2 (dependent on presence of divalent cation, addition of 2 mM MnCl2 is 1.3 times more effective than that of 10 mM MgCl2); Morus alba [Abe 2007]
- MnCl2 (dependent on presence of divalent cation, addition of 2 mM MnCl2 is 1.3 times more effective than that of 10 mM MgCl2); Morus alba [Abe 2007]
- Zn2+ (two Zn2+ ions are present in the crystal. One is coordinated with the hydroxyl group of Thr-15. The other is located near AMP and is coordinated to the side chains of Asp-173, Glu-213, and His-214); Agrobacterium tumefaciens [Sugawara 2008]

Inhibitors (-):
- ADP (strong); Arabidopsis thaliana [Takei 2001a]
- ATP (strong); Arabidopsis thaliana [Takei 2001a]
- GDP (strong); Arabidopsis thaliana [Takei 2001a]
- GTP (strong); Arabidopsis thaliana [Takei 2001a]

KM:
- Michaelis-Menten kinetics; Nostoc sp. [Frebortova 2015]
- 0.000008 mM for dimethylallyl diphosphate; Agrobacterium tumefaciens [Blackwell 1993]
- 0.000086 mM for AMP; Agrobacterium tumefaciens [Blackwell 1993]
- 0.00023 mM for 1-hydroxy-2-methyl-2-(E)-butenyl 4-diphosphate (mutant Y211T); Agrobacterium tumefaciens [Sugawara 2008]
- 0.0026 mM for dimethylallyl diphosphate (mutant D173G); Agrobacterium tumefaciens [Sugawara 2008]
- 0.0042 mM for dimethylallyl diphosphate (mutant E210N); Agrobacterium tumefaciens [Sugawara 2008]
- 0.0051 mM for ATP (in the presence of 0.2 mM dimethylallyl diphosphate); Oryza sativa [Sakamoto 2006]
- 0.0063 mM for AMP (at pH 7.5 and 25°C); Nostoc sp. [Frebortova 2015]
- 0.0065 mM for dimethylallyl diphosphate (AtIPT4); Arabidopsis thaliana [Kakimoto 2001]
- 0.007 mM for ATP (in the presence of 0.2 mM dimethylallyl diphosphate); Oryza sativa [Sakamoto 2006]
- 0.0075 mM for dimethylallyl diphosphate (mutant E213Q); Agrobacterium tumefaciens [Sugawara 2008]
- 0.0079 mM for dimethylallyl diphosphate (wild-type); Agrobacterium tumefaciens [Sugawara 2008]
- 0.0082 mM for 1-hydroxy-2-methyl-2-(E)-butenyl 4-diphosphate (wild-type); Agrobacterium tumefaciens [Sugawara 2008]
- 0.0083 mM for dimethylallyl diphosphate; Arabidopsis thaliana [Sakakibara 2005]
- 0.0087 mM for dimethylallyl diphosphate (in the presence of 0.2 mM ADP); Oryza sativa [Sakamoto 2006]
- 0.0101 mM for dimethylallyl diphosphate; Agrobacterium tumefaciens [Sakakibara 2005]
- 0.0108 mM for dimethylallyl diphosphate (mutant H214L); Agrobacterium tumefaciens [Sugawara 2008]
- 0.0136 mM for 1-hydroxy-2-methyl-2-(E)-butenyl 4-diphosphate; Agrobacterium tumefaciens [Sakakibara 2005]
- 0.0147 mM for ADP (in the presence of 0.2 mM dimethylallyl diphosphate); Oryza sativa [Sakamoto 2006]
- 0.0162 mM for ATP (pH 8.0, 25°C); Humulus lupulus [Sakano 2004]
- 0.018 mM for ATP (AtIPT4); Arabidopsis thaliana [Kakimoto 2001]
- 0.0193 mM for ADP (pH 8.0, 25°C); Humulus lupulus [Sakano 2004]
- 0.0195 mM for dimethylallyl diphosphate (pH 8.0, 25°C); Humulus lupulus [Sakano 2004]
- 0.02 mM for dimethylallyl diphosphate (pH 7.5, 25°C, recombinant enzyme); Nostoc sp. [Frebortova 2015]
- 0.0207 mM for dimethylallyl diphosphate (in the presence of 0.2 mM ADP); Oryza sativa [Sakamoto 2006]
- 0.0226 mM for 1-hydroxy-2-methyl-2-(E)-butenyl 4-diphosphate (mutant D173G); Agrobacterium tumefaciens [Sugawara 2008]
- 0.0261 mM for 1-hydroxy-2-methyl-2-(E)-butenyl 4-diphosphate (mutant E210N); Agrobacterium tumefaciens [Sugawara 2008]
- 0.02705 mM for dimethylallyl diphosphate (at pH 7.5 and 25°C); Nostoc sp. [Frebortova 2015]
- 0.0298 mM for ADP (in the presence of 0.2 mM dimethylallyl diphosphate); Oryza sativa [Sakamoto 2006]
- 0.0335 mM for 1-hydroxy-2-methyl-2-(E)-butenyl 4-diphosphate (mutant E213Q); Agrobacterium tumefaciens [Sugawara 2008]
- 0.035 mM for AMP (wild-type); Agrobacterium tumefaciens [Sugawara 2008]
- 0.0354 mM for dimethylallyl diphosphate (mutant Y211T); Agrobacterium tumefaciens [Sugawara 2008]
- 0.0374 mM for dimethylallyl diphosphate; Morus alba [Abe 2007]
- 0.05 mM for dimethylallyl diphosphate; Arabidopsis thaliana [Takei 2001a]
- 0.0682 mM for ADP; Morus alba [Abe 2007]
- 0.0805 mM for 1-hydroxy-2-methyl-2-(E)-butenyl 4-diphosphate (mutant H214L); Agrobacterium tumefaciens [Sugawara 2008]
- 0.147 mM for AMP (in the presence of 0.2 mM dimethylallyl diphosphate); Oryza sativa [Sakamoto 2006]
- 0.15 mM for AMP (pH 7.5, 25°C, recombinant enzyme); Nostoc sp. [Frebortova 2015]
- 0.185 mM for AMP; Arabidopsis thaliana [Takei 2001a]
- 0.414 mM for AMP (in the presence of 0.2 mM dimethylallyl diphosphate); Oryza sativa [Sakamoto 2006]
- 0.759 mM for AMP (pH 8.0, 25°C); Humulus lupulus [Sakano 2004]

kcat:
- 0.00023 s-1 for 1-hydroxy-2-methyl-2-(E)-butenyl 4-diphosphate (mutant Y211T); Agrobacterium tumefaciens [Sugawara 2008]
- 0.00058 s-1 for 1-hydroxy-2-methyl-2-(E)-butenyl 4-diphosphate (mutant H214L); Agrobacterium tumefaciens [Sugawara 2008]
- 0.001 s-1 for 1-hydroxy-2-methyl-2-(E)-butenyl 4-diphosphate (mutant D173G); Agrobacterium tumefaciens [Sugawara 2008]
- 0.002 s-1 for dimethylallyl diphosphate (mutant Y211T); Agrobacterium tumefaciens [Sugawara 2008]
- 0.00828 s-1 for AMP (pH 8.0, 25°C); Humulus lupulus [Sakano 2004]
- 0.01 s-1 for 1-hydroxy-2-methyl-2-(E)-butenyl 4-diphosphate (mutant E210N); Agrobacterium tumefaciens [Sugawara 2008]
- 0.022 s-1 for ATP (pH 8.0, 25°C); Humulus lupulus [Sakano 2004]
- 0.023 s-1 for 1-hydroxy-2-methyl-2-(E)-butenyl 4-diphosphate (mutant E213Q); Agrobacterium tumefaciens [Sugawara 2008]
- 0.023 s-1 for dimethylallyl diphosphate (mutant D173G); Agrobacterium tumefaciens [Sugawara 2008]
- 0.023 s-1 for dimethylallyl diphosphate (mutant E210N); Agrobacterium tumefaciens [Sugawara 2008]
- 0.0235 s-1 for ADP; Morus alba [Abe 2007]
- 0.024 s-1 for ADP (pH 8.0, 25°C); Humulus lupulus [Sakano 2004]
- 0.025 s-1 for 1-hydroxy-2-methyl-2-(E)-butenyl 4-diphosphate (wild-type); Agrobacterium tumefaciens [Sugawara 2008]
- 0.027 s-1 for dimethylallyl diphosphate (pH 8.0, 25°C); Humulus lupulus [Sakano 2004]
- 0.033 s-1 for dimethylallyl diphosphate (mutant E213Q); Agrobacterium tumefaciens [Sugawara 2008]
- 0.0345 s-1 for dimethylallyl diphosphate; Morus alba [Abe 2007]
- 0.053 s-1 for dimethylallyl diphosphate (wild-type); Agrobacterium tumefaciens [Sugawara 2008]
- 0.09 s-1 for dimethylallyl diphosphate (mutant H214L); Agrobacterium tumefaciens [Sugawara 2008]

Specific activity:
- assay principle; Nicotiana tabacum [Hommes 1985]
- 0.01122 µmol/min/mg (purified recombinant enzyme, pH 7.5, 25°C); Nostoc sp. [Frebortova 2015]

Function:
- transgenic IPT overexpressing line 529-28 shows significant drought tolerance, significantly delayed leaf senescence syndrome compared to wild-type plants, and accumulation of a high level of trans-zeatin-type cytokinins particularly of corresponding storage O-glucosides to maintain cytokinin homeostasis. Induced expression of IPT had effects on photosynthesis, sugar allocation and nitrogen partitioning, overview, phenotypes overview; Manihot esculenta [Zhang 2010]
- transgenic expression of BoAIPT1 in bamboo plants increases the green bamboo shoot growth, with the top green shoot section having the highest expression level; Bambusa oldhamii [Yeh 2011]
- evolution (adenylate-type isopentenyl transferases might have evolved several times independently, phylogenetic analysis. Key enzymes for cytokinin synthesis and degradation (adenylate IPT and CKX) are found only in few species of cyanobacteria); Nostoc sp. [Frebortova 2015]
- metabolism (IPT catalyzes the rate-limiting step for the addition of dimethylallyl diphosphate to the N6 of 5-AMP to form isopentenyl AMP, which is the precursor of isoprenoid cytokinins); Manihot esculenta [Zhang 2010]
- metabolism (cytokinins are important adenine-base phytohormones which promote cell division and their biosynthesis has two pathways depending on different substrates. The first pathway begins with the transfer of isopentenyl group from dimethylallyl diphosphate to the N6-amino group of AMP, ADP or ATP by adenylate isopentenyltransferase, AIPT); Humulus lupulus [Chu 2010b]
- metabolism (initial reaction in the biosynthesis of cytokinins, which are important plant hormones); Humulus lupulus [Chu 2010a]
- metabolism (the PcIPT5 paralogs signify hat they are mainly implicated in the production of iP-type cytokinins); Populus x canadensis [Jaworek 2019]
- metabolism (the PcIPT5 paralogs signify that they are mainly implicated in the production of iP-type cytokinins); Populus x canadensis [Jaworek 2019]
- metabolism (the biosynthesis of cytokinins starts with a transfer of dimethylallyl chain from dimethylallyl pyrophosphate (DMAPP) or (E)-4-hydroxy-3-methyl-but-2-enyl diphosphate (HMBPP) to N6-amino group of free or tRNA-bound adenosine phosphates. The reactions are catalyzed by related but distinct enzymes, adenylate dimethylallyltransferase (EC 2.5.1.27) and tRNA dimethylallyltransferase (EC 2.5.1.75), respectively, more frequently termed as isopentenyl transferases); Nostoc sp. [Frebortova 2015]
- physiological function (the isopentenyltransferase reaction is the key rate-limiting step in cytokinin biosynthesis that transfers the isopentenyl group from dimethylallyl diphosphate to the N6-amino group of adenine); Humulus lupulus [Chu 2010b]

Expression:
- up-regulated (the SAG12 gene is senescence-induced in leaves); Manihot esculenta [Zhang 2010]

Localisation:
- cytoplasm (farnesylated protein); Arabidopsis thaliana [Galichet 2008]
- nucleus (farnesylated protein); Arabidopsis thaliana [Galichet 2008]
- plastid; Arabidopsis thaliana [Sakakibara 2005]
- plastid (localized to stroma of plastids in crown gall cells); Agrobacterium tumefaciens [Sakakibara 2005]
- plastid (nonfarnesylated protein); Arabidopsis thaliana [Galichet 2008]

Source tissue:
- no expression in callus and young leaf; Populus x canadensis [Jaworek 2019]
- no expression in young leaf and developed leaf; Populus x canadensis [Jaworek 2019]
- branch (AtIPT1); Arabidopsis thaliana [Miyawaki 2004]
- callus (cytokinin-autotrophic); Nicotiana tabacum [Chen 1979]
- callus (high expression); Populus x canadensis [Jaworek 2019]
- callus (low expression); Populus x canadensis [Jaworek 2019]
- cell suspension culture; Oryza sativa [Wagiran 2010]
- cone; Humulus lupulus [Sakano 2004]
- crown gall (crown gall tumor line 15055/01); Nicotiana tabacum [Hommes 1985]
- embryo (at 8-10 days after pollination the endosperm and especially the basal transfer cell layer is a major site of IPT2 expression, this expression persists in the basal transfer cell layer and the developing embryo into later kernel development stages); Zea mays [Brugiere 2008]
- endosperm (chalazal); Arabidopsis thaliana [Miyawaki 2004]
- flower (high expression); Populus x canadensis [Jaworek 2019]
- flower (low expression); Populus x canadensis [Jaworek 2019]
- flower (moderate expression); Populus x canadensis [Jaworek 2019]
- fruit (fruit abscission zone); Arabidopsis thaliana [Miyawaki 2004]
- inflorescence (upper part of younger inflorescences); Arabidopsis thaliana [Miyawaki 2004]
- kernel (strong expression of isoform IPT2 in developing kernels. At 8-10 days after pollination the endosperm and especially the basal transfer cell layer is a major site of IPT2 expression, this expression persists in the basal transfer cell layer and the developing embryo into later kernel development stages); Zea mays [Brugiere 2008]
- leaf; Morus alba, Citrus sinensis, Citrus sinensis x Citrus trifoliata, Arabidopsis thaliana, Manihot esculenta, Arachis hypogaea [Abe 2007, Ballester 2007, Galichet 2008, Zhang 2010, Qin 2011]
- leaf (AtIPT1); Arabidopsis thaliana [Miyawaki 2004]
- leaf (high expression in developed leaf); Populus x canadensis [Jaworek 2019]
- leaf (high expression in young leaf and developed leaf); Populus x canadensis [Jaworek 2019]
- leaf (high expression in young leaf, high expression in developed leaf); Populus x canadensis [Jaworek 2019]
- leaf (high expression in young leaf, moderate expression in developed leaf); Populus x canadensis [Jaworek 2019]
- leaf (moderate expression in young leaf and developed leaf); Populus x canadensis [Jaworek 2019]
- leaf (moderate expression in young leaf, high expression in developed leaf); Populus x canadensis [Jaworek 2019]
- leaf (trichome in young leaf); Arabidopsis thaliana [Miyawaki 2004]
- leaf (very low level of isoform IPT2 protein); Zea mays [Brugiere 2008]
- leaf bud (high expression); Populus x canadensis [Jaworek 2019]
- leaf bud (low expression); Populus x canadensis [Jaworek 2019]
- leaf bud (moderate expression); Populus x canadensis [Jaworek 2019]
- meristem (high expression in terminal meristem); Populus x canadensis [Jaworek 2019]
- meristem (low expression in terminal meristem); Populus x canadensis [Jaworek 2019]
- meristem (low expressionin terminal meristem); Populus x canadensis [Jaworek 2019]
- meristem (moderate expression in terminal meristem); Populus x canadensis [Jaworek 2019]
- meristem (moderate expression terminal meristem); Populus x canadensis [Jaworek 2019]
- phloem (AtIPT3, upregulated within 1 h after an application of nitrate zo mineral-strved Arabidopsis plants); Arabidopsis thaliana [Miyawaki 2004]
- plant ovule (AtIPT1); Arabidopsis thaliana [Miyawaki 2004]
- pollen tube; Arabidopsis thaliana [Miyawaki 2004]
- root (endodermis of root elongation zone); Arabidopsis thaliana [Miyawaki 2004]
- root (high expression); Populus x canadensis [Jaworek 2019]
- root (low expression); Populus x canadensis [Jaworek 2019]
- root (moderate expression); Populus x canadensis [Jaworek 2019]
- root (predominant expression in xylem precursor cell files in the root tip, AtIPT1); Arabidopsis thaliana [Miyawaki 2004]
- root (primordia, columella root caps); Arabidopsis thaliana [Miyawaki 2004]
- root (very low level of isoform IPT2 protein); Zea mays [Brugiere 2008]
- seed (immature, AtIPT1); Arabidopsis thaliana [Miyawaki 2004]
- seed (immature, AtIPT4); Arabidopsis thaliana [Miyawaki 2004]
- shoot; Bambusa oldhamii [Yeh 2011]
- stem (very low level of isoform IPT2 protein); Zea mays [Brugiere 2008]

References:
[Chen 1979] Chen, C.; Melitz, D.K. Cytokinin biosynthesis in a cell-free system from cytokinin-autotrophic tobacco tissue cultures (1979), FEBS Lett., 107, 15-20.
[Hommes 1985] Hommes, B.G.; Akiyosh, D.E.; Morris, R.O. Assay and partial purification of the cytokinin biosynthetic enzyme dimethylallylpyrophosphate:5'-AMP transferase (1985), Methods Enzymol., 110, 340-347.
[Blackwell 1993] Blackwell, J.R.; Horgan, R. Cloned Agrobacterium tumefaciens ipt1 gene product, DMAPP:AMP isopentenyl transferase (1993), Phytochemistry, 34, 1477-1481.
[Takei 2001a] Takei, K.; Sakakibara, H.; Sugiyama, T. Identification of genes encoding adenylate isopentenyltransferase, a cytokinin biosynthesis enzyme, in Arabidopsis thaliana (2001), J. Biol. Chem., 276, 26405-26410.
[Takei 2001b] Takei, K.; Sakakibara, H.; Sugiyama, T. Identification of genes encoding adenylate isopentenyltransferase, a cytokinin biosynthesis enzyme, in Arabidopsis thaliana (2001), J. Biol. Chem., 276, 2405-26410.
[Kakimoto 2003] Kakimoto, T. Biosynthesis of cytokinins (2003), J. Plant Res., 116, 233-239.
[Takei 2003] Takei, K.; Dekishima, Y.; Eguchi, T.; Yamaya, T.; Sakakibara, H. A new method for enzymatic preparation of isopentenyladenine-type and trans-zeatin-type cytokinins with radioisotope-labeling (2003), J. Plant Res., 116, 259-263.
[Sakano 2004] Sakano, Y.; Okada, Y.; Matsunaga, A.; Suwama, T.; Kaneko, T.; Ito, K.; Noguchi, H.; Abe, I. Molecular cloning, expression, and characterization of adenylate isopentenyltransferase from hop (Humulus lupulus L.) (2004), Phytochemistry, 65, 2439-2446.
[Kakimoto 2001] Kakimoto, T. Identification of plant cytokinin biosynthetic enzymes as dimethylallyl diphosphate:ATP/ADP isopentenyltransferases (2001), Plant Cell Physiol., 42, 677-685.
[Miyawaki 2004] Miyawaki, K.; Matsumoto-Kitano, M.; Kakimoto, T. Expression of cytokinin biosynthetic isopentenyltransferase genes in Arabidopsis: tissue specificity and regulation by auxin, cytokinin, and nitrate (2004), Plant J., 37, 128-138.
[Sakakibara 2005] Sakakibara, H.; Kasahara, H.; Ueda, N.; Kojima, M.; Takei, K.; Hishiyama, S.; Asami, T.; Okada, K.; Kamiya, Y.; Yamaya, T.; Yamaguchi, S. Agrobacterium tumefaciens increases cytokinin production in plastids by modifying the biosynthetic pathway in the host plant (2005), Proc. Natl. Acad. Sci. USA, 102, 9972-9977.
[Abe 2007] Abe, I.; Tanaka, H.; Abe, T.; Noguchi, H. Enzymatic formation of unnatural cytokinin analogs by adenylate isopentenyltransferase from mulberry (2007), Biochem. Biophys. Res. Commun., 355, 795-800.
[He 2005] He, S.S.; Hoelscher, A.; Liu, J.; ONeill, D.; Layton, J.; McCarroll, R.; Dotson, S. Cell cycle specific isopentenyl transferase expression led to coordinated enhancement of cell division, cell growth and plant development in transgenic Arabidopsis (2005), Plant Biotechnol., 22, 261-270.
[Ballester 2007] Ballester, A.; Cervera, M.; Pena, L. Efficient production of transgenic citrus plants using isopentenyl transferase positive selection and removal of the marker gene by site-specific recombination (2007), Plant Cell Rep., 26, 39-45.
[Zhang 2006] Zhang, J.; Wrage, E.L.; Vankova, R.; Malbeck, J.; Neff, M.M. Over-expression of SOB5 suggests the involvement of a novel plant protein in cytokinin-mediated development (2006), Plant J., 46, 834-848.
[Sakamoto 2006] Sakamoto, T.; Sakakibara, H.; Kojima, M.; Yamamoto, Y.; Nagasaki, H.; Inukai, Y.; Sato, Y.; Matsuoka, M. Ectopic expression of KNOTTED1-like homeobox protein induces expression of cytokinin biosynthesis genes in rice (2006), Plant Physiol., 142, 54-62.
[Ye 2006] Ye, C.; Wu, S.; Kong, F.; Zhou, C.; Yang, Q.; Sun, Y.; Wang, B. Identification and characterization of an isopentenyltransferase (IPT) gene in soybean (Glycine max L.) (2006), Plant Sci., 170, 542-550.
[Ma 2008] Ma, Q.; Wang, X.; Wang, Z. Expression of isopentenyl transferase gene controlled by seed-specific lectin promoter in transgenic tobacco influences seed development (2008), J. Plant Growth Regul., 27, 68-76.
[Brugiere 2008] Brugiere, N.; Humbert, S.; Rizzo, N.; Bohn, J.; Habben, J.E. A member of the maize isopentenyl transferase gene family, Zea mays isopentenyl transferase 2 (ZmIPT2), encodes a cytokinin biosynthetic enzyme expressed during kernel development. Cytokinin biosynthesis in maize (2008), Plant Mol. Biol., 67, 215-229.
[Sugawara 2008] Sugawara, H.; Ueda, N.; Kojima, M.; Makita, N.; Yamaya, T.; Sakakibara, H. Structural insight into the reaction mechanism and evolution of cytokinin biosynthesis (2008), Proc. Natl. Acad. Sci. USA, 105, 2734-2739.
[Chu 2010a] Chu, H.M.; Ko, T.P.; Wang, A.H. Crystal structure and substrate specificity of plant adenylate isopentenyltransferase from Humulus lupulus: distinctive binding affinity for purine and pyrimidine nucleotides (2010), Nucleic Acids Res., 38, 1738-1748.
[Galichet 2008] Galichet, A.; Hoyerova, K.; Kaminek, M.; Gruissem, W. Farnesylation directs AtIPT3 subcellular localization and modulates cytokinin biosynthesis in Arabidopsis (2008), Plant Physiol., 146, 1155-1164.
[Wagiran 2010] Wagiran, A.; Ismail, I.; Zain, C.; Abdullah, R. Agrobacterium tumefaciens-mediated transformation of the isopentenyltransferase gene in japonica rice suspension cell culture (2010), Aust. J. Crop Sci., 4, 421-429.
[Yeh 2011] Yeh, C.; Hsieh, L.; Yang, C.; Lee, P. Molecular characterization of isopentenyltransferase (BoAIPT1) from Bambusa oldhamii expressed in Escherichia coli (2011), Bot. Stud., 52, 249-256.
[Chu 2010b] Chu, H.M.; Chen, F.Y.; Ko, T.P.; Wang, A.H. Binding and catalysis of Humulus lupulus adenylate isopentenyltransferase for the synthesis of isopentenylated diadenosine polyphosphates (2010), FEBS Lett., 584, 4083-4088.
[Zhang 2010] Zhang, P.; Wang, W.Q.; Zhang, G.L.; Kaminek, M.; Dobrev, P.; Xu, J.; Gruissem, W. Senescence-inducible expression of isopentenyl transferase extends leaf life, increases drought stress resistance and alters cytokinin metabolism in cassava (2010), J. Integr. Plant Biol., 52, 653-669.
[Qin 2011] Qin, H.; Gu, Q.; Zhang, J.; Sun, L.; Kuppu, S.; Zhang, Y.; Burow, M.; Payton, P.; Blumwald, E.; Zhang, H. Regulated expression of an isopentenyltransferase gene (IPT) in peanut significantly improves drought tolerance and increases yield under field conditions (2011), Plant Cell Physiol., 52, 1904-1914.
[Frebortova 2015] Frebortova, J.; Greplova, M.; Seidl, M.F.; Heyl, A.; Frebort, I. Biochemical characterization of putative adenylate dimethylallyltransferase and cytokinin dehydrogenase from Nostoc sp. PCC 7120 (2015), PLoS ONE, 10, e0138468.
[Jaworek 2019] Jaworek, P.; Kopecny, D.; Zalabak, D.; Sebela, M.; Kouril, S.; Hluska, T.; Koncitikova, R.; Podlesakova, K.; Tarkowski, P. Occurrence and biosynthesis of cytokinins in poplar (2019), Planta, 250, 229-244 .